Candidate Homo sapiens genes, from OCR of the figure and alias matching: BRAF, MYD88, DUSP6, ARAF

Caption: Potential consequences of mutant BRAF V600E in LCH. In mutant monocytes or mutant LC precursors, the constitutively active BRAF V600E mutant protein is predicted to bypass the requirement for mitogen-induced activation of RAF by RAS. The identification of activating BRAF mutations supports the hypothesis that LCH is a neoplastic process (oncogenic potential). However, phosphorylated ERK is rapidly dephosphorylated by DUSP6, which is constitutively expressed in LCH cells (GSE16395). Other factors, such as accumulated gene mutations and an inflammatory trigger of the RAS/RAF/MEK/ERK signaling pathway, thus appear to be involved in LCH pathogenesis. DUSP6: dual specificity phosphatase 6.
Paper: Interleukin-1 loop model for pathogenesis of Langerhans cell histiocytosis. Ichiro Murakami, et al. Cell Commun Signal. 2015;13:13. PMC4343072, Figure 6
Pathway figure: Consequences of mutant BRAF V600E in LCH
